Candidate Homo sapiens genes, from OCR of the figure and alias matching: NR1H4, CDKN2A, S100A9, CDK2AP2, SUB1, RPP14, LAMTOR2, SF3B6, H3P8, MDM2, TP53, TP63, TP73

Caption: The mechanism of FXR-mediated the p14ARF-MDM2-p53 pathway
Paper: Farnesoid X receptor functions in cervical cancer via the p14ARF-mouse double minute 2-p53 pathway. Xiaohua Huang, et al. Mol Biol Rep. 2022;49(5):3617-3625. PMC9174312, F5
Pathway figure: Farnesoid X receptor functions in cervical cancer via the p14ARF-mouse double minute 2-p53 pathway
